Source: MetaCyc pathway diagram

Processes:
1. 2 an oxidized cytochrome c2 + dimethyl sulfide + H2O => dimethyl sulfoxide + 2 H+ + 2 a reduced cytochrome c2
   catalysed by: dimethylsulfide dehydrogenase (DdhC, DdhB, DdhA)

This is the pathway dimethylsulfide to cytochrome c2 electron transfer

Identifier: PWY-6057
